A glycan

Properties:
Mass: 2020.8
Composition: (Gal)2 (GlcNAc)3 (Man)3 (Neu5Ac)2

This glycan is (Gal)2 (GlcNAc)3 (Man)3 (Neu5Ac)2.
KEGG glycan G04068

Cross-references:
CCSD
GlyTouCan: G02837JA
JCGGDB: JCGG-STR010676
